Target: B4GAT1
Organism: Homo sapiens
Identifier: O43505
Protein name: Beta-1,4-glucuronyltransferase 1

Regulation collected from pathway and interaction resources:
- MYC (Myc proto-oncogene protein) inhibits B4GAT1 [SPIKE; PMID 17093053]
- E2F4 (Transcription factor E2F4) regulates transcription of B4GAT1 [HTRIdb; PMID 17531812]

Intercellular roles and location: intracellular, transmembrane